N-(2-(4-(2-methoxyphenyl)-1-piperazinyl)ethyl)-N-(2-pyridinyl)cyclohexanecarboxamide
Columbidae, Comparative Toxicogenomics Database, MeSH C090413

Interactions in context:
- N-(2-(4-(2-methoxyphenyl)-1-piperazinyl)ethyl)-N-(2-pyridinyl)cyclohexanecarboxamide binds to and results in decreased activity of HTR1A protein (PMID 9163561)
